dehydrogenase/reductase SDR family member 1
KEGG ortholog K11163
Symbol: DHRS1
EC: 1.1.-.-

## Functional classification
KEGG Orthology (KO) > Not Included in Pathway or Brite > Unclassified: metabolism > Enzymes with EC numbers

## Genes in model organisms
Homo sapiens (human): DHRS1
Mus musculus (house mouse): Dhrs1
Caenorhabditis elegans (nematode): F59E11.2, dhs-9, dhs-26
Rattus norvegicus (rat): Dhrs1
Danio rerio (zebrafish): dhrs1

## References
Wu Q et al. Molecular cloning and characterization of a novel Dehydrogenase/reductase (SDR family) member 1 genea from human fetal brain. Mol Biol Rep 28:193-8 (2001) doi:10.1023/a:1015722001960
